Organism: Shigella sonnei

Sub-pathway: chorismate from D-erythrose 4-phosphate and phosphoenolpyruvate
Step 6 of 7: 3-phosphoshikimate 1-carboxyvinyltransferase, gene aroA, UniProt Q9ZFF7, EC 2.5.1.19
  3-phosphoshikimate + phosphoenolpyruvate => 5-O-(1-carboxyvinyl)-3-phosphoshikimate + phosphate [RHEA:21256]
  Location: Cytoplasm
  Evidence for the pathway: by sequence model

Pathway: chorismate biosynthesis (metabolic intermediate biosynthesis) in Shigella sonnei.
